Organism: Methylobacillus flagellatus (strain ATCC 51484 / DSM 6875 / VKM B-1610 / KT)

Sub-pathway: CO(2) and NH(3) from urea (urease route)
Step 1 of 1: Urease subunit gamma, gene ureA (Mfla_1769), UniProt Q1H0F0, EC 3.5.1.5
  urea + 2 H2O + H(+) = hydrogencarbonate + 2 NH4(+) [RHEA:20557]
  Location: Cytoplasm
  Evidence for the pathway: by sequence model
Step 1 of 1: Urease subunit beta, gene ureB (Mfla_1768), UniProt Q1H0F1, EC 3.5.1.5
  urea + 2 H2O + H(+) = hydrogencarbonate + 2 NH4(+) [RHEA:20557]
  Location: Cytoplasm
  Evidence for the pathway: by sequence model
Step 1 of 1: Urease subunit alpha, gene ureC (Mfla_1767), UniProt Q1H0F2, EC 3.5.1.5
  urea + 2 H2O + H(+) = hydrogencarbonate + 2 NH4(+) [RHEA:20557]
  Cofactors: Ni cation
  Location: Cytoplasm
  Evidence for the pathway: by sequence model

Pathway: urea degradation (nitrogen metabolism) in Methylobacillus flagellatus (strain ATCC 51484 / DSM 6875 / VKM B-1610 / KT).
